ZMAT2: pathway-derived functional interactions
Reactome functional interaction network. Organism: Homo sapiens.

- ZMAT2 acts on [catalysis, shared input] AQR, BCAS2, BUD31, CCDC12, CDC5L, CRNKL1, CTNNBL1, CWC15, CWC22, CWC27, DHX16, EIF4A3, GPKOW, HSPA8, ISY1, PLRG1, PPIE, PPIL1, PPIL2, PPIL3, PRCC, PRPF19, RBM22, RNF113A, SNW1, XAB2, ZNF830.
- ZMAT2 acts on and is acted on by [catalysis, same complex, shared input] PQBP1, WBP11.
- ZMAT2 is acted on by [catalysis, same complex, shared input] ALYREF, CDC40, CHERP, DDX23, DDX39B, DDX42, DDX46, DDX5, DHX15, DHX9, EFTUD2, FUS, GTF2F1, GTF2F2, HNRNPA1, HNRNPA2B1, HNRNPA3, HNRNPC, HNRNPD, HNRNPF, HNRNPH1, HNRNPH2, HNRNPK, HNRNPL, HNRNPM, HNRNPR, HNRNPU, IK, MTREX, NCBP1, NCBP2, PCBP1, PCBP2, PHF5A, POLR2A, POLR2B, POLR2C, POLR2D, POLR2E, POLR2F, POLR2G, POLR2H, POLR2I, POLR2J, POLR2K, POLR2L, PRPF6, PRPF8, PTBP1, PUF60, RBM10, RBM17, RBMX, SF3A1, SF3A2, SF3A3, SF3B1, SF3B2, SF3B3, SF3B4, SF3B5, SF3B6, SMNDC1, SMU1, SNRNP200, SNRNP40, SNRPA1, SNRPB, SNRPB2, SNRPD1, SNRPD2, SNRPD3, SNRPE, SNRPF, SNRPG, SNRPN, SRRM1, SRRM2, SRRT, SRSF1, SRSF10, SRSF11, SRSF12, SRSF2, SRSF3, SRSF4, SRSF5, SRSF6, SRSF7, SRSF8, SRSF9, TCERG1, TRA2B, TXNL4A, U2AF1, U2AF1L4, U2AF2, U2SURP, YBX1.
- ZMAT2 is acted on by [catalysis, shared input] LSM2, LSM3, LSM4, LSM5, LSM6, LSM7, LSM8, PPIH, PRP4K, PRPF3, PRPF31, PRPF4, PRPF40A, RBM25, RBM39, RBM42, RBM5, SART1, SNRNP27, SNRNP70, SNRPA, SNRPC, SNU13, USP39.
- ZMAT2 is functionally linked, without direction, to [same complex, shared input] ACIN1, BUD13, MFAP1, PNN, PRPF38A, RBMX2, RNPS1, SAP18, SNIP1, UBL5, WBP4.